Hyaluronan biosynthesis in Streptococcus pyogenes serotype M6 (strain ATCC BAA-946 / MGAS10394)

Class: Glycan biosynthesis

Member: Hyaluronan synthase, gene hasA (M6_Spy1869), UniProt Q5X9A9, EC 2.4.1.212
  [hyaluronan](n) + UDP-N-acetyl-alpha-D-glucosamine = N-acetyl-beta-D-glucosaminyl-(1->4)-[hyaluronan](n) + UDP + H(+) [RHEA:20465]
  N-acetyl-beta-D-glucosaminyl-(1->4)-[hyaluronan](n) + UDP-alpha-D-glucuronate = [hyaluronan](n+1) + UDP + H(+) [RHEA:12528]
  Cofactors: Mg(2+)
  Location: Cell membrane; Multi-pass membrane protein
